A KEGG ortholog group

## Functional classification
- KEGG Orthology (KO) > Not Included in Pathway or Brite > Unclassified: signaling and cellular processes > Signaling proteins

This ortholog is universal stress protein A.
KEGG ortholog K06149
Symbol: uspA

## Genes in model organisms
- Escherichia coli K-12 MG1655: uspA
- Pseudomonas aeruginosa PAO1: PA3017

## Cross-references
- COG: COG0589

## References
- Gustavsson N et al. The universal stress protein paralogues of Escherichia coli are co-ordinately regulated and co-operate in the defence against DNA damage. Mol Microbiol 43:107-17 (2002) PMID:11849540
